iIS312_Epimastigote: *Aminosugars metabolism
Organism: Trypanosoma cruzi Dm28c
5 reactions and 5 genes.

1. Glutamine-fructose-6-phosphate transaminase (GF6PTA), EC 2.6.1.16
   D-Fructose 6-phosphate + L-Glutamine ⇌ D-Glucosamine 6-phosphate + L-Glutamate  (cytosol)
   Genes: TCDM_01902

2. N acetylglucosamine 6 phosphate synthase (ACGAM6PS), EC 2.3.1.4
   Acetyl-CoA + D-Glucosamine 6-phosphate → N-Acetyl-D-glucosamine 6-phosphate + CoA + H+  (cytosol)
   Genes: TCDM_14202

3. Phosphoacetylglucosamine mutase (ACGAMPM), EC 5.4.2.3
   N-Acetyl-D-glucosamine 6-phosphate ⇌ N-Acetyl-D-glucosamine 1-phosphate  (cytosol)
   Genes: TCDM_01746

4. UDP-N-acetylglucosamine diphosphorylase (UAGDP), EC 2.7.7.23
   N-Acetyl-D-glucosamine 1-phosphate + H+ + UTP ⇌ Diphosphate + UDP-N-acetyl-D-glucosamine  (cytosol)
   Genes: TCDM_01555

5. Glucosamine-6-phosphate deaminase; glycosomal (G6PDAr)
   D-Glucosamine 6-phosphate + H2O ⇌ D-Fructose 6-phosphate + Ammonium  (peroxisome/glyoxysome)
   Genes: TCDM_02681